A KEGG ortholog group

## Reactions catalysed
* dTDP-3-amino-3,6-dideoxy-D-glucose + 2 S-Adenosyl-L-methionine <=> dTDP-D-mycaminose + 2 S-Adenosyl-L-homocysteine + 2 H+ (R06439)

## Pathways
* Polyketide sugar unit biosynthesis (map00523)
* Metabolic pathways (map01100)
* Biosynthesis of secondary metabolites (map01110)
* Biosynthesis of nucleotide sugars (map01250)

## Modules
* dTDP-D-mycaminose biosynthesis (M00796)

## Functional classification
* Enzymes > 2. Transferases > 2.1  Transferring one-carbon groups > 2.1.1  Methyltransferases > 2.1.1.235  this ortholog

The ortholog described above: dTDP-3-amino-3,6-dideoxy-alpha-D-glucopyranose N,N-dimethyltransferase
KEGG ortholog K13307
Symbol: tylMI
EC: 2.1.1.235

## References
* Gandecha AR et al. Analysis of four tylosin biosynthetic genes from the tylLM region of the Streptomyces fradiae genome. Gene 184:197-203 (1997) PMID:9031628
